Curated chemical-gene interactions, Comparative Toxicogenomics Database
Organism: Homo sapiens

The compound results in decreased expression of mRNA:
- GLI1, GLI2, PTCH1, PTCH2, SMO (PMID 22087285)

The compound results in increased expression of protein:
- FAS, TNFRSF10A, TNFRSF10B (PMID 22087285)

The compound results in decreased expression of protein:
- BCL2, PDGFRA (PMID 22087285)

The compound results in increased cleavage of protein:
- CASP3 (PMID 22087285)

Interactions in context:
- the compound inhibits the reaction [AGT protein results in decreased expression of GLI3 protein] (PMID 31181250)
- the compound inhibits the reaction [AGT protein results in increased expression of GLI1 protein] (PMID 31181250)
- the compound inhibits the reaction [AGT protein results in increased expression of GLI2 protein] (PMID 31181250)
- the compound inhibits the reaction [AGT protein results in increased expression of SHH protein] (PMID 31181250)
- [GLI1 mRNA co-treated with GLI2 mRNA] affects the reaction [the compound results in decreased expression of BCL2 protein] (PMID 22087285)
- the compound inhibits the reaction [nickel monoxide results in decreased expression of BECN1 protein] (PMID 34608745)
- [GLI1 mRNA co-treated with GLI2 mRNA] affects the reaction [the compound results in increased expression of FAS protein] (PMID 22087285)
- [GLI1 mRNA co-treated with GLI2 mRNA] affects the reaction [the compound results in decreased expression of PDGFRA protein] (PMID 22087285)
- [GLI1 mRNA co-treated with GLI2 mRNA] affects the reaction [the compound results in increased expression of TNFRSF10A protein] (PMID 22087285)
- [GLI1 mRNA co-treated with GLI2 mRNA] affects the reaction [the compound results in increased expression of TNFRSF10B protein] (PMID 22087285)
- [GLI1 mRNA co-treated with GLI2 mRNA] affects the susceptibility to the compound (PMID 22087285)
- the compound inhibits the reaction [SHH protein results in increased expression of GLI1 mRNA] (PMID 31642701)
- GLI2 protein results in decreased susceptibility to the compound (PMID 24973920)
- the compound inhibits the reaction [nickel monoxide results in decreased lipidation of and results in decreased cleavage of MAP1LC3B protein] (PMID 34608745)
- MYCN protein results in decreased susceptibility to the compound (PMID 24973920)
- the compound inhibits the reaction [nickel monoxide results in increased expression of SQSTM1 protein] (PMID 34608745)
- SUFU gene mutant form results in decreased susceptibility to the compound (PMID 24973920)

Effects on cell and tissue processes:
- [Carboplatin co-treated with Etoposide co-treated with the compound] results in decreased cell population proliferation, in Lung, Cell Line, Tumor (PMID 26683772)
- the compound inhibits the reaction [nickel monoxide results in increased negative regulation of autophagy], in A549 Cells (PMID 34608745)
- the compound analog results in increased negative regulation of stem cell population maintenance, in Urothelium, Cell Line, Tumor, Neoplastic Stem Cells (PMID 32673656)
- the compound inhibits the reaction [nickel monoxide results in increased positive regulation of collagen biosynthetic process], in A549 Cells (PMID 34608745)

Compound: HhAntag691 (MeSH C538724)
